delphinidin 3-O-rutinoside-7-O-(6-O-(4-O-(glucosyl)-oxybenzoyl)-glucoside) (cpd33277) in ModelSEED biochemistry

formula C46H54O28, charge 0, mass 1054.916; SMILES C[C@@H]1O[C@@H](OC[C@H]2O[C@@H](Oc3cc4c(=O)[cH-]c(=[O+][C@@H]5O[C@H](COC(=O)c6ccc(O[C@@H]7O[C@H](CO)[C@@H](O)[C@H](O)[C@H]7O)cc6)[C@@H](O)[C@H](O)[C@H]5O)cc-4oc3-c3cc(O)c(O)c(O)c3)[C@H](O)[C@@H](O)[C@@H]2O)[C@H](O)[C@H](O)[C@H]1O; InChIKey LOSAPNHEEUHDHD-FGMFUZAMSA-N

MetaCyc CPD-16560

Formed in:
- 1-O-4-hydroxybenzoyl-beta-D-glucose + delphinidin 3-O-rutinoside-7-O-(6-O-(p-hydroxybenzoyl)-glucoside) <=> 4-Hydroxybenzoate + delphinidin 3-O-rutinoside-7-O-(6-O-(4-O-(glucosyl)-oxybenzoyl)-glucoside) (rxn45014)
Consumed in:
- 1-O-4-hydroxybenzoyl-beta-D-glucose + delphinidin 3-O-rutinoside-7-O-(6-O-(4-O-(glucosyl)-oxybenzoyl)-glucoside) <=> D-Glucose + H+ + delphinidin 3-O-rutinoside-7-O-(6-O-(4-O-(6-O-(p-hydroxybenzoyl)-glucosyl)-oxybenzoyl)-glucoside) (rxn42544)